Relations of Homo sapiens ARL6IP5 in Comparative Toxicogenomics Database, through Pathway Commons
Pathway Commons computed the links between genes from records about chemicals. Many just mean that two genes share a chemical or a treatment in the cited papers.

ARL6IP5 changes the state of AKT1 [PMID 28428137]; CASP9 [PMID 18387645]; MAPK1 [PMID 16922813, 18387645, 21600884, 28428137]; MAPK3 [PMID 16922813, 18387645, 21600884, 28428137]; PPP1R1B [PMID 21600884].
ARL6IP5 controls expression of NFE2L2 [PMID 28428137]; OPRD1 [PMID 21600884].
ARL6IP5 has its expression controlled by CAT [PMID 18387645]; FGF2 [PMID 37664457].
ARL6IP5 has its state changed by ACHE [PMID 21600884, 30080993]; BCHE [PMID 21600884, 30080993]; CES2 [PMID 8930175, 21600884]; CYP2D6 [PMID 15625333, 16595712, 21241245, 21600884].
ARL6IP5 is affected by 17beta-estradiol [PMID 14699072, 23019147]; 2-methylcholine [PMID 21179406]; 4,4'-sulfonyldiphenol [PMID 34186270]; 4-hydroxyphenyl retinamide [PMID 16720286]; 5-aza-2'-deoxycytidine [PMID 23300844]; Arsenic Trioxide [PMID 16430862, 16468075]; Bisphenol B [PMID 34186270]; CD437 [PMID 16720286]; Delta(9)-tetrahydrocannabinol [PMID 32103029]; Lactic Acid [PMID 30851411]; Zinc deficiency [PMID 22171008]; acetylsalicylic acid [PMID 15928584]; all-trans-retinoic acid [PMID 16430862, 16468075, 16720286, 16922813, 33167477]; benzene-1,2,4-triol [PMID 17572062]; bexarotene [PMID 17178900]; bisphenol A [PMID 33376534, 34186270, 37567409, 37664457]; bisphenol F [PMID 34186270]; chloropicrin [PMID 26352163]; cisplatin [PMID 23300844]; copper(II) sulfate [PMID 19549813]; cyclosporin A [PMID 20106945, 25562108]; cytarabine [PMID 16430862]; dicrotophos [PMID 28302478]; diuron [PMID 35967413]; doxorubicin [PMID 16430862].
ARL6IP5 is affected by etoposide [PMID 19492242]; hemin [PMID 16430862]; hydralazine [PMID 17183730]; hydrogen peroxide [PMID 18387645]; ivermectin [PMID 32959892]; kojic acid [PMID 16595896]; methylmercury chloride [PMID 23179753]; morphine [PMID 21600884]; ozone [PMID 35430440]; paracetamol [PMID 21420995, 29067470, 33387578]; paraquat [PMID 28428137]; perfluorooctanoic acid [PMID 26879310]; phorbol 13-acetate 12-myristate [PMID 16430862, 16468075]; phoxim [PMID 15799245]; piroxicam [PMID 21858171]; potassium chromate [PMID 22714537]; quercetin [PMID 21632981]; temozolomide [PMID 31758290]; tert-butyl hydroperoxide [PMID 15336504]; valproic acid [PMID 17183730, 19101580, 23179753, 25979313, 27188386].
ARL6IP5 is in a complex with OPRD1.